GNE-629
Macaca fascicularis, Comparative Toxicogenomics Database, MeSH C584426

GNE-629 results in decreased activity of protein:
- BACE1 (PMID 23584887)

Interactions in context:
- [GNE-629 results in decreased activity of BACE1 protein] which affects the metabolism of APP protein (PMID 23584887)
